tsen54 (ZFIN:ZDB-GENE-050522-454)
Organism: Danio rerio
Type: Gene Ontology causal activity model

Annotated activities:
- tsen54 acts causally upstream of or within brain morphogenesis [mutant phenotype: PMID 21273289]